Complex: Nr1i3-Rxrg complex
Organism: Mus musculus
Source: CORUM 5.0

Subunits:
- Nr1i3
- Rxrg